Drug: Benzilonium bromide (USAN/INN)
KEGG drug D03088
Also called: Benzilone bomide; Portyn (TN)

Properties:
Formula: C22H28NO3. Br
Exact mass: 433.1253
Mol weight: 434.3666

Efficacy:
Antispasmodic, Muscarinic acetylcholine receptor antagonist

Pathways of the targets:
Calcium signaling pathway (hsa04020)
cAMP signaling pathway (hsa04024)
Neuroactive ligand-receptor interaction (hsa04080)
Cholinergic synapse (hsa04725)

Classification:
Anatomical Therapeutic Chemical (ATC) classification > A ALIMENTARY TRACT AND METABOLISM > A03 DRUGS FOR FUNCTIONAL GASTROINTESTINAL DISORDERS > A03A DRUGS FOR FUNCTIONAL GASTROINTESTINAL DISORDERS > A03AB Synthetic anticholinergics, quaternary ammonium compounds > A03AB01 Benzilone
Target-based classification of drugs > G Protein-coupled receptors > Rhodopsin family > Acetylcholine (muscarinic) > CHRM

Comment:
Quaternary ammonium compound
ATC code: A03AB01

Cross-references:
CAS: 1050-48-2
PubChem: 17397243
ChEMBL: CHEMBL2106061
LigandBox: D03088
NIKKAJI: J243.951D
